CARS1
Type: protein
Organism: Homo sapiens
Identifier: P49589
Protein name: Cysteine--tRNA ligase, cytoplasmic

Targets:
- CARS1 up-regulates the quantity of AMP (small molecule) by chemical modification. PMID 11347887
- CARS1 up-regulates the quantity of Cys-tRNA(Cys) (small molecule) by chemical modification. PMID 11347887
- CARS1 up-regulates the quantity of alpha-aminoacyl-tRNA (small molecule) by chemical modification. PMID 14660560
- CARS1 up-regulates the quantity of diphosphate(3-) (small molecule) by chemical modification. PMID 11347887
- CARS1 down-regulates the quantity of ATP(4-) (small molecule) by chemical modification. PMID 11347887
- CARS1 down-regulates the quantity of cysteine (small molecule) by chemical modification. PMID 11347887
- CARS1 down-regulates the quantity of tRNA(Cys) (small molecule) by chemical modification. PMID 11347887